Text mining of the figure suggests these Homo sapiens genes: EGFL6, MTOR, GSK3B
Text mining of the figure suggests these Mus musculus genes: st, Egfl6, ras, Mtor, Gsk3b

Caption: EGFL6 regulates angiogenesis by activating Akt/ERK signaling. Integrin β1 combines with RGD domain of EGFL6 to activate Akt/ERK signal pathway. Concurrently, Twist1 transcription factor can be combined with EGFL6 promoter to increase the transcription activity of EGFL6 and further enhance hypoxia-triggered angiogenesis. EGFL6 plays a role in angiogenesis, endothelial cell migration and tumor angiogenesis through Akt/ERK signaling pathway.
Paper: The emerging role of EGFL6 in angiogenesis and tumor progression. Jing Kang, et al. Int J Med Sci. 2020;17(10):1320-1326. PMC7330666, F2
Pathway figure: EGFL6 regulates angiogenesis by activating Akt/ERK signaling
